Reaction: N-(octadecanoyl)-sphing-4-enine + Phosphatidyl choline(plasmodium,C18:1,C18:1) = Diacylglycerol(plasmodium,C18:1,C18:1) + N-(octadecanoyl)-sphing-4-enine-1-phosphocholine
Not balanced or not checked.
Compounds:
- N-(octadecanoyl)-sphing-4-enine (MNXM1092733; biggM:crm_pf_18_1_18_0)
- Phosphatidyl choline(plasmodium,C18:1,C18:1) (MNXM1093830; biggM:pchol_pf_18_1_18_1)
- Diacylglycerol(plasmodium,C18:1,C18:1) (MNXM1092775; biggM:dag_pf_18_1_18_1)
- N-(octadecanoyl)-sphing-4-enine-1-phosphocholine (MNXM1094129; biggM:sphymyln_pf_18_1_18_0)

The same reaction in each source database:
- BiGG: N-(octadecanoyl)-sphing-4-enine-1-phosphocholine + Diacylglycerol(plasmodium,C18:1,C18:1) = N-(octadecanoyl)-sphing-4-enine + Phosphatidyl choline(plasmodium,C18:1,C18:1)

Names: Sphingomyelin synthase

Source identifiers: BiGG SMSg_18_1_18_0_pchol_18_1_18_1
MetaNetX MNXR162715
